One subsystem of OptFlux repository model iHZ565, a genome-scale metabolic model of Sinorhizobium meliloti 1021: 12 reactions and 10 genes.

reaction | equation | compartment | EC | gene rule | PMID
pantothenoylcysteine decarboxylase | H+ + N-Pantothenoylcysteine -> CO2 + Pantetheine | cytosol | 2.7.1.33 | SMc02567 | -
pantetheine kinase | ATP + Pantetheine -> ADP + H+ + Pantetheine 4'-phosphate | cytosol | 2.7.1.33 | SMc02567 | -
pantetheine-phosphate adenylyltransferase | ATP + H+ + Pantetheine 4'-phosphate <-> Dephospho-CoA + Diphosphate | cytosol | 2.7.7.3 | SMc01209 | -
dephospho-CoA kinase | ATP + Dephospho-CoA -> ADP + CoA + H+ | cytosol | 2.7.1.24 | SMc02790 | -
3-methyl-2-oxobutanoate hydroxymethyltransferase | 3-Methyl-2-oxobutanoate + H2O + 5,10-Methylenetetrahydrofolate -> 2-Dehydropantoate + 5,6,7,8-Tetrahydrofolate | cytosol | 2.1.2.11 | (SM_b20821) or (SMc01881) | -
2-dehydropantoate 2-reductase | 2-Dehydropantoate + H+ + NADPH -> NADP+ + (R)-Pantoate | cytosol | 1.1.1.169 | SM_b20362 | -
pantothenate synthase | beta-Alanine + ATP + (R)-Pantoate -> AMP + H+ + (R)-Pantothenate + Diphosphate | cytosol | 6.3.2.1 | SMc01880 | -
pantothenate kinase | ATP + (R)-Pantothenate -> D-4'-Phosphopantothenate + ADP + H+ | cytosol | 2.7.1.33 | SMc02567 | -
phosphopantothenate-cysteine ligase | D-4'-Phosphopantothenate + ATP + L-Cysteine -> N-((R)-4-Phosphopantothenoyl)-L-cysteine + AMP + H+ + Diphosphate | cytosol | 6.3.2.5 | SMc01161 | -
phosphopantothenoylcysteine decarboxylase | N-((R)-4-Phosphopantothenoyl)-L-cysteine + H+ -> CO2 + Pantetheine 4'-phosphate | cytosol | 4.1.1.36 | SMc01161 | -
acyl-carrier protein synthase | apoprotein + CoA -> acyl carrier protein + H+ + Adenosine 3',5'-bisphosphate | cytosol | 2.7.8.7 | SMc02654 | -
[acyl-carrier-protein] phosphodiesterase | acyl carrier protein + H2O -> apoprotein + H+ + Pantetheine 4'-phosphate | cytosol | 3.1.4.14 | SMc01617 | -

Genes: SMc01161, SM_b20362, SMc02567, SMc02790, SMc02654, SMc01209, SMc01880, SM_b20821, SMc01881, SMc01617

Subsystem: Pantothenate and CoA Biosynthesis